Copper Acts Synergistically With Fluconazole in Candida glabrata by Compromising Drug Efflux, Sterol Metabolism, and Zinc Homeostasis
Copper Acts Synergistically With Fluconazole in Candida glabrata by Compromising Drug Efflux, Sterol Metabolism, and Zinc Homeostasis. Ana Gaspar-Cordeiro, et al. Front Microbiol. 2022;13:920574. PMC9237516, F9

Schematic figure depicting the molecular mechanisms underlying copper and fluconazole synergism. Pdr1 binds to fluconazole (FLC) and activates the expression of genes such as CDR1, promoting fluconazole efflux. FLC inhibits Erg11, which leads to blockade of the ergosterol biosynthesis pathway and activation of an alternative sterol pathway that culminate in ergosterol depletion and accumulation of toxic sterols. Copper (Cu) decreases the transactivation activity of Pdr1, rendering cells unable to activate CDR1 and detoxify FLC. The combination of Cu and FLC also leads to a greater accumulation of toxic sterol intermediates and a consistent downregulation of several genes of the ergosterol pathway (ERG genes). However, copper appears to be able to stimulate ergosterol biosynthesis through an as yet unknown mechanism. In addition, Cu and FLC exert a strong inhibition on the expression of ZAP1, which causes zinc depletion, further contributing to cellular dysfunction.

Text mining of the figure suggests these Homo sapiens genes: CDR1
